Relations of Homo sapiens LINC00588 in Comparative Toxicogenomics Database, through Pathway Commons

LINC00588 is affected by benzo[a]pyrene [PMID 22316170, 27901495]; paracetamol [PMID 26690555]; sodium arsenite [PMID 29301061]; valproic acid [PMID 29154799].